MNXR199780: reaction in the MetaNetX namespace

Reaction: (L-tryrosyl)adenylate + a holo-[L-tyrosyl-carrier protein] = an L-tyrosyl-[L-tyrosyl-carrier protein] + H(+) + AMP
Mass and charge balanced.
Compounds:
- (L-tryrosyl)adenylate (MNXM1559684; metacycM:CPD-25513), C19H23N6O9P, charge 0, SMILES NC1=C2N=CN([C@@H]3O[C@H](COP(=O)([O-])OC(=O)[C@@H]([NH3+])CC4=CC=C(O)C=C4)[C@@H](O)[C@H]3O)C2=NC=N1
- a holo-[L-tyrosyl-carrier protein] (MNXM1562916; metacycM:Holo-Tyrosyl-Carrier-Proteins), C14H25N3O8PS*2, charge -1, SMILES [*]N[C@@H](COP(=O)([O-])OCC(C)(C)[C@@H](O)C(=O)NCCC(=O)NCCS)C([*])=O
- an L-tyrosyl-[L-tyrosyl-carrier protein] (MNXM1563152; metacycM:Tyr-Tyrosyl-Carrier-Proteins), C23H35N4O10PS*2, charge 0, SMILES [*]N[C@@H](COP(=O)([O-])OCC(C)(C)[C@@H](O)C(=O)NCCC(=O)NCCSC(=O)[C@@H]([NH3+])CC1=CC=C(O)C=C1)C([*])=O
- H(+) (MNXM1; mnx:PROTON), H, charge 1, SMILES [H+]
- AMP (MNXM728294; chebi:456215), C10H12N5O7P, charge -2, SMILES NC1=NC=NC2=C1N=CN2[C@@H]1O[C@H](COP(=O)([O-])[O-])[C@@H](O)[C@H]1O

The same reaction in each source database:
- MetaCyc RXN-23089: (L-tryrosyl)adenylate + a holo-[L-tyrosyl-carrier protein] => an L-tyrosyl-[L-tyrosyl-carrier protein] + AMP + H+
